Pathway: iron-sulfur cluster biosynthesis
Organism: Eremothecium gossypii (strain ATCC 10895 / CBS 109.51 / FGSC 9923 / NRRL Y-1056) (Yeast) (Ashbya gossypii)

Class: Cofactor biosynthesis

Member: Iron sulfur cluster assembly protein 1, mitochondrial, gene ISU1 (ACR112C), UniProt Q75C07
  Cofactors: [2Fe-2S] cluster
  Location: Mitochondrion matrix
  Function: Scaffold protein for the de novo synthesis of iron-sulfur (Fe-S) clusters within mitochondria, which is required for maturation of both mitochondrial and cytoplasmic [2Fe-2S] and [4Fe-4S] proteins. First, a [2Fe-2S] cluster is transiently assembled on the scaffold protein ISU1. In a second step, the cluster is released from ISU1, transferred to a glutaredoxin, followed by the formation of mitochondrial [2Fe-2S] proteins, the synthesis of [4Fe-4S] clusters and their target-specific insertion into the recipient apoproteins. Cluster assembly on ISU1 depends on the function of the cysteine desulfurase complex NFS1-ISD11, which serves as the sulfur donor for cluster synthesis, the iron-binding protein frataxin as the putative iron donor, and the electron transfer chain comprised of ferredoxin reductase and ferredoxin, which receive their electrons from NADH.
  Evidence for the pathway: by similarity
